Dpb11p/Sld2p complex
Organism: Saccharomyces cerevisiae S288C
Source: CYC2008 curated catalogue

Subunits:
- DPB11
- SLD2

Method: Two-hybrid,Affinity Capture-Western
References: PMID 9742127